A glycan

## Properties
Mass: 818.7 (Ser/Thr)
Composition: (Gal)1 (GlcNAc)1 (Man)1 (Neu5Ac)1 (Ser/Thr)1

## Pathways
Mannose type O-glycan biosynthesis (map00515)
Metabolic pathways (map01100)

The glycan described above: (Gal)1 (GlcNAc)1 (Man)1 (Neu5Ac)1 (Ser/Thr)1
KEGG glycan G13085
